A KEGG ortholog group

Functional classification:
KEGG Orthology (KO) > Not Included in Pathway or Brite > Unclassified: metabolism > Enzymes with EC numbers
Enzymes > 1. Oxidoreductases > 1.1  Acting on the CH-OH group of donors > 1.1.98  With other, known, physiological acceptors > 1.1.98.4  F420H2:quinone oxidoreductase

The ortholog described above: F420H2:quinone oxidoreductase subunit F
KEGG ortholog K22174
Symbol: fqoF
EC: 1.1.98.4

Cross-references:
COG: COG1035
GO: 0052755

References:
Bruggemann H et al. Structure of the F420H2:quinone oxidoreductase of Archaeoglobus fulgidus identification and overproduction of the F420H2-oxidizing subunit. Eur J Biochem 267:5810-4 (2000) doi:10.1046/j.1432-1327.2000.01657.x
